Regulon: MsmR regulon
Species: Arthrobacter sp. FB24
Database: RegPrecise 3
Biological process: Sugar utilization
Regulator family: LacI
Regulator locus tag: Arth_3464
Regulog: MsmR - Micrococcineae
Regulator type: Transcription factor
Regulation mode: repressor
Size: 6 genes in 2 operons
Method: comparative genomics reconstruction; positions are relative to the first gene's start codon

Regulated operons:
Operon msmE-msmF-msmG-thuA-AAur_3255
  Site: TTGTCGATACGCATCGATGA at -48 (score 6.5)
  msmE (Arth_3465): Multiple sugar ABC transporter, substrate-binding protein
  msmF (Arth_3466): Multiple sugar ABC transporter, permease protein 1
  msmG (Arth_3467): Multiple sugar ABC transporter, permease protein 2
  thuA (Arth_3468): Trehalose utilization protein
  AAur_3255 (Arth_3469): putative dehydrogenase
Operon msmR
  Sites: TTCTCGATACGCATCGACGA at -117 (score 6.4); TCGACGATACGCATCGATAA at -104 (score 6.3)
  msmR (Arth_3464): Multiple sugar utilization transcriptional regulator MsmR, LacI family
